EC 1.14.14.83: geraniol 8-hydroxylase

Other names: CYP76B10; CYP76B6; G10H
Class: Oxidoreductases (EC 1.-.-.-) > Acting on paired donors, with incorporation or reduction of molecular oxygen. The oxygen incorporated need not be derived from O2 (EC 1.14.-.-) > With reduced flavin or flavoprotein as one donor, and incorporation of one atom of oxygen (EC 1.14.14.-)
Reaction catalysed:
- (2E)-geraniol + reduced [NADPH--hemoprotein reductase] + O2 = (6E)-8-hydroxygeraniol + oxidized [NADPH--hemoprotein reductase] + H2O + H(+)
Rhea reactions: (2E)-geraniol + reduced [NADPH--hemoprotein reductase] + O2 = (6E)-8-hydroxygeraniol + oxidized [NADPH--hemoprotein reductase] + H2O + H(+) (RHEA:32495)
Comments:
- A cytochrome P450 (heme thiolate) protein found in plants.
- Also hydroxylates nerol and citronellol, cf. EC 1.14.14.84.
- The recommended numbering of geraniol gives 8-hydroxygeraniol as the product rather than 10-hydroxygeraniol.
- The cloned enzyme also catalyzed, but less efficiently, the 3'-hydroxylation of naringenin (cf. EC 1.14.14.82).
- Formerly EC 1.14.13.152.
Cofactors recorded on its proteins: heme (2)

Swiss-Prot proteins (2 in 2 organisms):
- Catharanthus roseus (Madagascar periwinkle) (Vinca rosea): CYP76B6 (Q8VWZ7)
- Swertia mussotii (Felwort): CYP76B10 (D1MI46)
